An enzyme

[Reaction]
* Leu is conserved at position P1 for all four cleavage sites. Alanine is found at position P1' of the NS4A-NS4B cleavage site, whereas serine is found at position P1' of the NS3-NS4A, NS4B-NS5A and NS5A-NS5B cleavage sites

This enzyme is pestivirus NS3 polyprotein peptidase.
EC 3.4.21.113
Class: Hydrolases > Acting on peptide bonds (peptidases) > Serine endopeptidases
Also called: border disease virus NS3 endopeptidase; BDV NS3 endopeptidase; bovine viral diarrhea virus NS3 endopeptidase; BVDV NS3 endopeptidase; classical swine fever virus NS3 endopeptidase; CSFV NS3 endopeptidase; p80

[Comment]
* The polyprotein of noncytopathogenic pestiviruses is cleaved co- and post-translationally into at least 11 proteins (Npro, C, Erns, E1, E2, p7, NS2-3, NS4A, NS4B, NS5A, and NS5B) [2]. The genomes of cytopathogenic pestivirus strains express at least one additional protein, called NS3 (p80) [2]. This enzyme, which resides in the N-terminal region of NS3 (nonstructural protein 3), is essential for generation of its own C-terminus and for processing of the downstream cleavage sites, leading to the release of the pestivirus nonstructural proteins NS4A, NS4B, NS5A and NS5B [1,2]. Belongs in peptidase family S31.

[Orthologs]
* Bovine viral diarrhea virus 1 serine protease NS3 (NS3, K26798)

[History]
* EC 3.4.21.113 created 2006

[References]
* Wiskerchen M and Collett MS. Pestivirus gene expression: protein p80 of bovine viral diarrhea virus is a proteinase involved in polyprotein processing. Virology 184:341-50 (1991) PMID:1651596
* Tautz N et al. Serine protease of pestiviruses: determination of cleavage sites. J Virol 71:5415-22 (1997) PMID:9188613
* Xu J et al. Bovine viral diarrhea virus NS3 serine proteinase: polyprotein cleavage sites, cofactor requirements, and molecular model of an enzyme essential for pestivirus replication. J Virol 71:5312-22 (1997) PMID:9188600
* Tautz N et al. NS3 serine protease of bovine viral diarrhea virus: characterization of active site residues, NS4A cofactor domain, and protease-cofactor interactions. Virology 273:351-63 (2000) PMID:10915606
